Pathway figure: Ca2+-dependent signaling pathways in cardiac hypertrophy
Paper: Cardiac CaMKIIδ and Wenxin Keli Prevents Ang II-Induced Cardiomyocyte Hypertrophy by Modulating CnA-NFATc4 and Inflammatory Signaling Pathways in H9c2 Cells. Na An, et al. Evid Based Complement Alternat Med. 2020;2020:9502651. PMC7603598, F9

Caption: Ca2+-dependent signaling pathways in cardiac hypertrophy. Upon activation by CaM, CaN dephosphorylates cytoplasmic NFAT, a known hypertrophic transcription factor, and promotes its translocation to the nucleus and subsequent transcriptional activity. After silencing CaMKII, protein expression in the CaMKII and CaN-NFAT signaling pathways was inhibited, and the nuclear transfer of NFATc4 was decreased. CsA, an inhibitor of CaN, inhibits the expression in the CaN-NFAT pathway but activates the CaMKII signaling pathway, MyD88 inflammatory pathway, and ICa-L. WXKL improves CH through the CaMKII and CaN-NFAT signaling pathways. CaM: calmodulin; CaN: calcineurin; NFAT: nuclear factor of activated T cells; CaMKII: Ca2+/calmodulin-dependent protein kinase II; L-type Ca2+ current: ICa-L; CsA: cyclosporine A; WXKL: Wenxin Keli; CH: cardiac hypertrophy.
